acetochlor
Caenorhabditis elegans, Comparative Toxicogenomics Database, MeSH C043377

Effects on cell and tissue processes:
- acetochlor results in decreased hatching, in Ovum (PMID 26987796)
